An enzyme class
Reactions measured:
- NAD+ + Androstan-3alpha,17beta-diol <-> NADH + H+ + 5alpha-Androstane-17beta-ol-3-one
- NAD+ + 3alpha,7alpha-Dihydroxy-5beta-cholestane <-> NADH + H+ + 7alpha-Hydroxy-5beta-cholestan-3-one
- NADP+ + 3alpha,7alpha-Dihydroxy-5beta-cholestane <-> H+ + NADPH + 7alpha-Hydroxy-5beta-cholestan-3-one
- NAD+ + 3alpha,7alpha,12alpha-Trihydroxy-5beta-cholestane <-> NADH + H+ + 7alpha,12alpha-Dihydroxy-5beta-cholestan-3-one
- NADP+ + 3alpha,7alpha,12alpha-Trihydroxy-5beta-cholestane <-> H+ + NADPH + 7alpha,12alpha-Dihydroxy-5beta-cholestan-3-one
- NAD+ + Cortolone <-> NADH + H+ + Tetrahydrocortisone
- NAD+ + Cortol <-> NADH + H+ + Urocortisol
- NAD+ + 3alpha,20alpha,21-Trihydroxy-5beta-pregnane-11-one <-> NADH + H+ + 3alpha,21-Dihydroxy-5beta-pregnane-11,20-dione
- NAD+ + Pregnanediol <-> NADH + H+ + 3alpha-Hydroxy-5beta-pregnane-20-one
- NADP+ + 7,8-Dihydrobiopterin <-> H+ + NADPH + Sepiapterin

EC 1.1.1.53, 3alpha(or 20beta)-hydroxysteroid dehydrogenase (SABIO-RK enzyme)
Other names: 3alpha(or 20beta)-hydroxysteroid:NAD+ oxidoreductase; cortisone reductase; (R)-20-hydroxysteroid dehydrogenase; dehydrogenase, 20beta-hydroxy steroid; Delta4-3-ketosteroid hydrogenase; 20beta-hydroxysteroid dehydrogenase; 3alpha,20beta-hydroxysteroid:NAD+-oxidoreductase; NADH-20beta-hydroxysteroid dehydrogenase; 20beta-HSD
Class: Oxidoreductases > Acting on the CH-OH group of donors > With NAD(+) or NADP(+) as acceptor